Predicted human protein complexes, hu.MAP 2.0, confidence level 5 of 5 (1 is the highest)

Complex 06283: CAPN11, MTREX, TTC4
Complex 06285: CKMT1A;CKMT1B, SLC25A46, MICALL1, MICALL2, RAB8A, RAB8B, NARS2
Complex 06286: POLD1, POLD2, POLD3, REV3L, POLD4, AMZ1
Complex 06287: TMEM25, FIGNL1, JPT2, LMLN, CES3
Complex 06288: NFE2L3, FBXO22, BACH1, MAFK, MAFB, MAFG
Complex 06289: ERLEC1, SEL1L, JAM3, OS9
Complex 06290: SPECIALin_UniProt_but_no_gene, GTF2B, PRB1, CST2, UCP2
Complex 06292: ARHGAP39, CNKSR3, SAMD10, SAMD12, DIP2B
Complex 06296: ZCCHC7, PPAN
Complex 06301: CCDC14, TTLL5
Complex 06313: IFNA21, IFNAR2, IFI44L, IFNA14, IFI44
Complex 06314: POFUT2, DOCK11, DNMT1, MCTS1, DENR
Complex 06317: PPP2R5B, PPP2R5A, FAM43A, WNT3A, WNT3
Complex 06319: ZNF282, ZNF746, ZNF783, ZNF398, ZNF212
Complex 06320: RXYLT1, FKTN
Complex 06321: GLB1L2, CPLX4, SPTB
Complex 06323: BAIAP2L1, BAIAP2
Complex 06329: SLC25A4, SLC25A6, NDUFB10, SLC25A3, ATAD3B, ATAD3A, HADHB, VDAC2, VDAC1, CISD2, VDAC3, CISD1, RIC3, SSR4, PHB1, DPM1, TSPO, PHB2, TECR, LCOR
Complex 06330: TMEM186, ICAM4, EDEM1, MPPE1
Complex 06331: NUP88, NUP62
Complex 06332: TNFRSF10B, RNF149, CASP8, DDR1, UGCG
Complex 06337: TAX1BP3, ENO2
Complex 06338: AURKAIP1, MMADHC, SPMIP6, KIF12, NRDC
Complex 06339: DNAJB8, AP1G2, BRCA2, SYNRG, MLF1
Complex 06340: ALKBH6, FAM98B, ARB2A, AXIN1, EFL1
Complex 06342: ANXA11, THOC6, DNAI1
Complex 06345: TNFRSF8, CCDC112, CEP57, TRAF3
Complex 06348: UBE4B, UBL7, TTC4
Complex 06349: UNC45A, FAM83H, OSBPL2, SKIC3, SKIC2, SDF2
Complex 06353: HDAC10, PCBP3
Complex 06356: ARFGAP2, POU2F1, GART
Complex 06358: RAB11FIP2, RAB11FIP5, RAB11FIP1, SH3BP5, RAB11B, RAB11A, EVI5L, RAB25
Complex 06361: KLHL13, KLHL9
Complex 06362: UPK3BL1, CYP51A1, TEX264, CDKAL1, PDE3B, ESYT1, DHRS7, EVA1C, PREB
Complex 06363: PSAPL1, AKAP7, PRPF3, RBM45, COIL, TUT1, WBP4
Complex 06367: C2orf48, PCDH7, FAT3, ZBBX
Complex 06368: ITPR2, MACO1, LMAN1, LRP12, ST7
Complex 06369: LRPAP1, SORL1, VLDLR, LRP8, LRP4
Complex 06372: CSGALNACT2, BAIAP2L2, TRIM59, LMBRD1, MCOLN1, PLB1
Complex 06373: ABHD6, BSPRY, DEAF1, NCS1